N-Acetyllactosamine (cpd00469) in ModelSEED biochemistry

formula C14H25NO11, charge 0, mass 383.0; SMILES CC(=O)N[C@@H]1[C@@H](O)[C@H](O[C@@H]2O[C@H](CO)[C@H](O)[C@H](O)[C@H]2O)[C@@H](CO)O[C@H]1O; InChIKey KFEUJDWYNGMDBV-LODBTCKLSA-N

Synonyms: 2-acetamido-2-deoxy-4-O-beta-D-galactopyranosyl-D-glucopyranose; Gal-beta1,4-GlcNAc; Galb1-4GlcNAcb; Galbeta1-4GlcNAcbeta; LacNAc; N-acetyl-beta-lactosamine; WURCS=2.0/2,2,1/[a2122h-1b_1-5_2*NCC/3=O][a2112h-1b_1-5]/1-2/a4-b1; WURCS=2.0/2,2,1/[a2122h-1x_1-5_2*NCC/3=O][a2112h-1b_1-5]/1-2/a4-b1

KEGG C00611, G00246; MetaCyc BETA-D-GALACTOSYL-ETCETERA-GLUCOSAMINE; ChEBI 16153, 60152

Formed in:
- UDP-galactose + N-Acetyl-D-glucosamine <=> UDP + H+ + N-Acetyllactosamine (rxn00896, EC 2.4.1.90)
- CMP + H+ + alpha-N-Acetylneuraminyl-2,6-beta-D-galactosyl-1,4-N-acetyl-beta-D- glucosamine => CMP-N-acetylneuraminate + N-Acetyllactosamine (rxn03124, EC 2.4.99.1)
- UDP-galactose + N-Acetyl-beta-D-glucosamine <=> UDP + H+ + N-Acetyllactosamine (rxn15159, EC 2.4.1.90)
- N-Acetyl-D-glucosamine + UDP-D-galactopyranose <=> UDP + H+ + N-Acetyllactosamine (rxn42574, EC 2.4.1.90)
Consumed in:
- UDP-galactose + N-Acetyllactosamine <=> UDP + H+ + alpha-D-Galactosyl-1,3-beta-D-galactosyl-1,4-N-acetyl-D-glucosamine (rxn03123, EC 2.4.1.87)
- UDP-galactose + N-Acetyllactosamine <=> UDP + Linear B type 2 trisaccharide (rxn39619)
- CMP-N-acetylneuraminate + N-Acetyllactosamine <=> CMP + (Gal)1(GlcNAc)1(Neu5Ac)1 (rxn39641)
- N-Acetyllactosamine + UDP-D-galactopyranose <=> UDP + H+ + alpha-D-Galactosyl-1,3-beta-D-galactosyl-1,4-N-acetyl-D-glucosamine (rxn42833, EC 2.4.1.87)
- N-Acetyllactosamine + GDP-beta-L-fucose <=> GDP + H+ + CD15 epitope (rxn55339)